Activator protein 1 activation leads to Latent Transforming growth Factor beta expression
Key event relationship 2157, AOP-Wiki
Upstream event: Activator protein 1 activation
Downstream event: Latent Transforming growth Factor beta expression

Part of:
- Toll-like receptor 4 activation and peroxisome proliferator-activated receptor gamma inactivation leading to pulmonary fibrosis (AOP 347)